Participants:
- (6R)-5,6,7,8-tetrahydrobiopterin: CHEBI:136570; formula C9H15N5O3, charge 0; SMILES CC(O)C(O)[C@H]1CNc2nc(N)[nH]c(=O)c2N1
- 2 x NADP(+) [NADP(3−)]: CHEBI:58349; formula C21H25N7O17P3, charge -3; SMILES NC(=O)c1ccc[n+]([C@@H]2O[C@H](COP(=O)([O-])OP(=O)([O-])OC[C@H]3O[C@@H](n4cnc5c(N)ncnc54)[C@H](OP(=O)([O-])[O-])[C@@H]3O)[C@@H](O)[C@H]2O)c1
- 6-pyruvoyl-5,6,7,8-tetrahydropterin [(R)-dyspropterin]: CHEBI:136564; formula C9H11N5O3, charge 0; SMILES CC(=O)C(=O)[C@H]1CNc2nc(N)[nH]c(=O)c2N1
- 2 x NADPH [NADPH(4−)]: CHEBI:57783; formula C21H26N7O17P3, charge -4; SMILES NC(=O)C1=CN([C@@H]2O[C@H](COP(=O)([O-])OP(=O)([O-])OC[C@H]3O[C@@H](n4cnc5c(N)ncnc54)[C@H](OP(=O)([O-])[O-])[C@@H]3O)[C@@H](O)[C@H]2O)C=CC1
- 2 x H(+) [hydron]: CHEBI:15378; formula H, charge 1; SMILES [H+]
Reaction SMILES (left to right): [H][C@]1(C(O)C(C)O)CNC2=C(N1)C(=O)NC(N)=N2.NC(=O)C1=CC=C[N+]([C@@H]2O[C@H](COP(=O)([O-])OP(=O)([O-])OC[C@H]3O[C@@H](N4C=NC5=C4N=CN=C5N)[C@H](OP(=O)([O-])[O-])[C@@H]3O)[C@@H](O)[C@H]2O)=C1.NC(=O)C1=CC=C[N+]([C@@H]2O[C@H](COP(=O)([O-])OP(=O)([O-])OC[C@H]3O[C@@H](N4C=NC5=C4N=CN=C5N)[C@H](OP(=O)([O-])[O-])[C@@H]3O)[C@@H](O)[C@H]2O)=C1>>[H][C@]1(C(=O)C(C)=O)CNC2=C(N1)C(=O)NC(N)=N2.NC(=O)C1=CN([C@@H]2O[C@H](COP(=O)([O-])OP(=O)([O-])OC[C@H]3O[C@@H](N4C=NC5=C4N=CN=C5N)[C@H](OP(=O)([O-])[O-])[C@@H]3O)[C@@H](O)[C@H]2O)C=CC1.NC(=O)C1=CN([C@@H]2O[C@H](COP(=O)([O-])OP(=O)([O-])OC[C@H]3O[C@@H](N4C=NC5=C4N=CN=C5N)[C@H](OP(=O)([O-])[O-])[C@@H]3O)[C@@H](O)[C@H]2O)C=CC1.[H+].[H+]
Status: approved, chemically balanced.

Literature: PMID:9405351

These participants make up RHEA:24738: (6R)-5,6,7,8-tetrahydrobiopterin + 2 NADP(+) = 6-pyruvoyl-5,6,7,8-tetrahydropterin + 2 NADPH + 2 H(+)
Cross-references: MetaCyc RXN-8853
General form of 2 reaction(s):
- L-threo-tetrahydrobiopterin + 2 NADP(+) = 6-pyruvoyl-5,6,7,8-tetrahydropterin + 2 NADPH + 2 H(+) (RHEA:32623)
- (6R)-L-erythro-5,6,7,8-tetrahydrobiopterin + 2 NADP(+) = 6-pyruvoyl-5,6,7,8-tetrahydropterin + 2 NADPH + 2 H(+) (RHEA:32627)
